# ARMH1
Organism: Homo sapiens
Identifier: Q6PIY5
Protein name: Armadillo-like helical domain containing protein 1

Regulation collected from pathway and interaction resources:
AR (Androgen receptor) regulates transcription of ARMH1 [HTRIdb; PMID 20610535]
E2F4 (Transcription factor E2F4) regulates transcription of ARMH1 [HTRIdb; PMID 17531812]
FOXP3 (Forkhead box protein P3) regulates transcription of ARMH1 [HTRIdb; PMID 20554955]
STAT6 (Signal transducer and activator of transcription 6) regulates transcription of ARMH1 [PAZAR; PMID 21828071]
TRIM28 (Transcription intermediary factor 1-beta) regulates transcription of ARMH1 [PAZAR; PMID 17542650]

Intercellular roles and location: intracellular